D-Ribose 5-phosphate = D-Ribulose 5-phosphate ( Pentose phosphate cycle )

Organism: Homo sapiens
Source: INOH (Pathway Commons 12) MI0030372

Steps:

(1) Isomerization
D-Ribulose 5-phosphate <=> D-Ribose 5-phosphate
Takes place in: cell
Catalysed by: RPIA
Follows, from another pathway: ATP + D-Ribose 5-phosphate = AMP + D-5-Phospho-ribosyl 1-diphosphate ( Pentose phosphate cycle ); D-Sedoheptulose 7-phosphate + D-Glyceraldehyde 3-phosphate = D-Ribose 5-phosphate + D-Xylulose 5-phosphate ( Pentose phosphate cycle ); D-Ribose 1-phosphate = D-Ribose 5-phosphate ( Pentose phosphate cycle )

Members (1): RPIA